SRM: pathway-derived functional interactions
Reactome functional interaction network. Organism: Homo sapiens.

- SRM is acted on by [expression control] CREB1, MYC, TFAP2A.